vitamin A2
Danio rerio, Comparative Toxicogenomics Database, MeSH C024366

Interactions in context:
- RETSAT protein results in increased oxidation of vitamin A2 (PMID 17253779)
